EC 3.2.1.91: cellulose 1,4-beta-cellobiosidase (non-reducing end) (BRENDA) (part 6 of 9)
Reaction: Hydrolysis of (1->4)-beta-D-glucosidic linkages in cellulose and cellotetraose, releasing cellobiose from the non-reducing ends of the chains

Subunits:
- CHH II, 53000, SDS-PAGE; Trichoderma reesei [Bhikhabhai 1984]
- a homology model of TTCBH6B proposes a distorted alpha/beta-barrel topology composed of seven beta-strands that form an incomplete circular structure; Thermothielavioides terrestris [Woon 2016b]
- has a multi domain structure composed of a cellulose-binding domain, a Ser/Thr/Pro-rich linker, and a catalytic domain belonging to family 6 of glycosyl hydrolases, from the N-terminus; Irpex lacteus [Toda 2008]
- identification of enzyme peptides by mass spectrometry; Trichoderma reesei [Gao 2010]
- structural model of the Cel6B catalytic domain, structure comparisons to other exocellulases, overview; Thermobifida fusca [Vuong 2009b]
- the enzyme is composed of an N-terminal carbohydrate-binding module of family 4 CBD4, an immunoglobulin-like module Ig, a catalytic module of glycoside hydrolase family 9 GH9, X1 1 and X1 2 modules, a carbohydrate-binding module of family 3 CBD3, and finally a C-terminal dockerin module, intramolecular interaction analysis, residues T230, D262, and D264 are important, analysis of doamin coupling, overview; Acetivibrio thermocellus [Kataeva 2005]
- the enzyme is composed of an N-terminal carbohydrate-binding module of family 4, an immunoglobulin-like module, a catalytic module of glycoside hydrolase family 9, X1 1 and X1 2 modules, a carbohydrate-binding module of family 3 and finally a C-terminal dockerin module, elimination of the immunoglobulin-like module leads to complete inactivation of the catalytic module, intramolecular interaction analysis, residues T230, D262, and D264 are important, analysis of secondary and tertiary structure of the enzyme, overview; Acetivibrio thermocellus [Kataeva 2004]
- the exoglucanase activity is located in the amino-terminal domain of the enzyme and the endoglucanase activity is located in the carboxy-terminal domain; Caldicellulosiruptor saccharolyticus [Saul 1990]
- x * 103400, calculated from amino acid sequence; Streptomyces coelicolor [Lee 2018]
- x * 37000, SDS-PAGE; Thermotoga petrophila [Haq 2018]
- x * 40000, SDS-PAGE of Ex-4 purified from commercial driselase, x * 60000, SDS-PAGE of purified recombinant Ex-4; Irpex lacteus [Toda 2008]
- x * 45000, SDS-PAGE; Thermochaetoides thermophila [Han 2018b]
- x * 45000, catalytic domain of the secreted enzyme form, SDS-PAGE; Xanthomonas oryzae pv. oryzae [Tayi 2018]
- x * 48951, SDS-PAGE; Coprinopsis cinerea [Kurakata 2009]
- x * 50000, SDS-PAGE; Aspergillus ficuum [Hayashida 1988]
- x * 50000-60000, recombinant enzyme, SDS-PAGE; Phanerodontia chrysosporium [Howard 2005a, Howard 2005b]
- x * 51500, SDS-PAGE; Orpinomyces sp. [Chen 2014]
- x * 53000, SDS-PAGE; Trichoderma reesei [Tegl 2016]
- x * 53280, calculated from amino acid sequence; Trichoderma virens [Wahab 2019]
- x * 53950, calculated from amino acid sequence; Neocallimastix patriciarum [Wang 2013]
- x * 54000, about, sequence calculation; Thermothielavioides terrestris [Woon 2016b]
- x * 54000, calculated; Thermothielavioides terrestris [Woon 2016a]
- x * 56000, calculated from amino acid sequence; Xanthomonas oryzae pv. oryzae [Tayi 2018]
- x * 56240, SDS-PAGE; Rasamsonia emersonii [Tuohy 2002]
- x * 58000, SDS-PAGE; Cellulomonas fimi [Gilkes 1984]
- x * 58000, SDS-PAGE, recombinant protein; Trichoderma reesei [Fang 2015]
- x * 60000, recombinant Ex-1, SDS-PAGE, x * 54733, Ex-1, amino acid sequence calculation; Irpex lacteus [Toda 2005]
- x * 60000-63000, recombinant enzyme from Yarrowia lipolytica , SDS-PAGE, x * 65000, recombinant His-tagged enzyme from Pichia pastoris , SDS-PAGE; Trichoderma reesei [Boonvitthya 2013]
- x * 63750, SDS-PAGE; Thermothelomyces thermophilus [Fracheboud 1989]
- x * 65000, SDS-PAGE; Trichoderma longibrachiatum [Tegl 2016]
- x * 75000, SDS-PAGE; Fibrobacter succinogenes [Huang 1988a]
- x * 75000, recombinant enzyme, SDS-PAGE; Trichoderma virens [Wahab 2019]
- x * 76000, calculated including signal peptide, x * 90000, SDS-PAGE of secreted protein; Halorhabdus utahensis [Zhang 2011]
- x * 81000, SDS-PAGE; Cellulomonas uda [Nakamura 1988]
- x * 87000, SDS-PAGE; Thermoclostridium stercorarium [Bronnenmeier 1991]
- x * 99400, mature secreted protein, SDS-PAGE; Streptomyces coelicolor [Lee 2018]
- x * 99400, recombinant enzyme, SDS-PAGE; Streptomyces coelicolor [Lee 2018]
- dimer (2 * 100000, SDS-PAGE); Ruminococcus albus [Ohmiya 1982]
- dimer (2 * 118000, SDS-PAGE); Ruminococcus flavefaciens [Gardner 1987]
- monomer (1 * 60000, SDS-PAGE); Talaromyces purpureogenus, Thermochaetoides thermophila [Lee 2011, Ganju 1989]
- monomer (1 * 64000, SDS-PAGE); Fomitopsis pinicola [Shin 2010]
- monomer (carboxymethylated derivative); Athelia rolfsii [Sadana 1988]

Molecular weight:
- 100000 Da (2 * 100000, SDS-PAGE); Ruminococcus albus [Ohmiya 1982]
- 118000 Da (2 * 118000, SDS-PAGE); Ruminococcus flavefaciens [Gardner 1987]
- 118000-120000 Da (PAGE); Caldicellulosiruptor saccharolyticus [Saul 1990]
- 200000 Da (gel filtration); Ruminococcus albus [Ohmiya 1982]
- 22000 Da (gel filtration); Thermotoga sp. [Ruttersmith 1991]
- 230000 Da (gel filtration); Ruminococcus flavefaciens [Gardner 1987]
- 40000 Da (gel filtration); Fibrobacter succinogenes [Huang 1987]
- 40000 Da (x * 40000, SDS-PAGE of Ex-4 purified from commercial driselase, x * 60000, SDS-PAGE of purified recombinant Ex-4); Irpex lacteus [Toda 2008]
- 41800 Da (sedimentation equilibrium analysis); Trichoderma viride [Berghem 1975]
- 42000 Da (gel filtration); Athelia rolfsii [Sadana 1988]
- 43720 Da (sequence analysis); Coprinopsis cinerea [Kurakata 2009]
- 46000 Da (chromatography of reduced and alkylated enzyme); Trichoderma viride [Berghem 1973]
- 46300 Da (gel filtration); Talaromyces funiculosus [Wood 1980]
- 46300 Da (isozyme I, gel filtration); Talaromyces pinophilus [Wood 1988]
- 48951 Da (x * 48951, SDS-PAGE); Coprinopsis cinerea [Kurakata 2009]
- 50000 Da (isozyme II, gel filtration); Fusarium oxysporum [Mishra 1983]
- 50300 Da (light scattering); Trichoderma reesei [Odegaard 1984]
- 50700 Da (isozyme II, gel filtration); Talaromyces pinophilus [Wood 1988]
- 51500 Da (x * 51500, SDS-PAGE); Orpinomyces sp. [Chen 2014]
- 52500 Da (gel filtration); Aspergillus niger [Singh 1990]
- 53950 Da (x * 53950, calculated from amino acid sequence); Neocallimastix patriciarum [Wang 2013]
- 54000 Da (x * 54000, calculated); Thermothielavioides terrestris [Woon 2016a]
- 54733 Da (x * 60000, recombinant Ex-1, SDS-PAGE, x * 54733, Ex-1, amino acid sequence calculation); Irpex lacteus [Toda 2005]
- 56000 Da (SDS-PAGE); Penicillium chrysogenum [Hou 2007]
- 57000 Da (isozyme I, gel filtration); Fusarium oxysporum [Mishra 1983]
- 58000 Da (x * 58000, SDS-PAGE); Cellulomonas fimi [Gilkes 1984]
- 58000 Da (x * 58000, SDS-PAGE, recombinant protein); Trichoderma reesei [Fang 2015]
- 60000 Da (1 * 60000, SDS-PAGE); Talaromyces purpureogenus [Lee 2011]
- 60000 Da (SDS-PAGE, Cel7A); Chrysosporium lucknowense [Gusakov 2007]
- 60000 Da (gel filtration); Niallia circulans [Kim 1995]
- 60000 Da (x * 40000, SDS-PAGE of Ex-4 purified from commercial driselase, x * 60000, SDS-PAGE of purified recombinant Ex-4); Irpex lacteus [Toda 2008]
- 60000 Da (x * 60000, recombinant Ex-1, SDS-PAGE, x * 54733, Ex-1, amino acid sequence calculation); Irpex lacteus [Toda 2005]
- 61000 Da (gel filtration); Talaromyces purpureogenus [Lee 2011]
- 62000 Da (gel fitlration); Thermochaetoides thermophila [Ganju 1989]
- 62000-68000 Da (gel filtration); Trichoderma reesei [Riske 1986]
- 63750 Da (SDS-PAGE); Thermothelomyces thermophilus [Fracheboud 1989]
- 64000 Da (II, gel filtration); Talaromyces purpureogenus [Kamagata 1986]
- 64000 Da (gel filtration); Penicillium sp., Fomitopsis pinicola [Funaguma 1986, Shin 2010]
- 65000 Da (gel filtration); Irpex lacteus [Kanda 1988]
- 65000 Da (x * 60000-63000, recombinant enzyme from Yarrowia lipolytica , SDS-PAGE, x * 65000, recombinant His-tagged enzyme from Pichia pastoris , SDS-PAGE); Trichoderma reesei [Boonvitthya 2013]
- 70000 Da (SDS-PAGE, Cel6A); Chrysosporium lucknowense [Gusakov 2007]
- 75000 Da (x * 75000, SDS-PAGE); Fibrobacter succinogenes [Huang 1988a]
- 76000 Da (x * 76000, calculated including signal peptide, x * 90000, SDS-PAGE of secreted protein); Halorhabdus utahensis [Zhang 2011]
- 79000 Da (SDS-PAGE); Acetivibrio thermocellus [Bhat 2001]
- 81000 Da (x * 81000, SDS-PAGE); Cellulomonas uda [Nakamura 1988]
- 81900 Da (estimated from amino acid sequence); Saccharophagus degradans [Taylor 2006]
- 84000 Da (isozyme I, gel filtration); Talaromyces purpureogenus [Kamagata 1986]
- 87000 Da (x * 87000, SDS-PAGE); Thermoclostridium stercorarium [Bronnenmeier 1991]
- 90000 Da (x * 76000, calculated including signal peptide, x * 90000, SDS-PAGE of secreted protein); Halorhabdus utahensis [Zhang 2011]

pH optimum:
- 2.5 (isozyme I); Talaromyces pinophilus [Wood 1988]
- 3.5 (substrate: amorphous cellulose); Thermothelomyces thermophilus [Fracheboud 1989]
- 3.5-4 (amorphous cellulose); Thermothelomyces heterothallicus [Fracheboud 1989]
- 3.8; Rasamsonia emersonii [Tuohy 2002]
- 4; Penicillium sp., Trichoderma virens [Funaguma 1986, Wahab 2019]
- 4-4.5 (isozyme II); Talaromyces purpureogenus [Kamagata 1986]
- 4-5 (crystalline cellulose); Thermothelomyces heterothallicus [Fracheboud 1989]
- 4-5 (isozyme I); Talaromyces purpureogenus [Kamagata 1986]
- 4.2 (avicel); Athelia rolfsii [Sadana 1988]
- 4.5; Trichoderma harzianum, Niallia circulans [Sidhu 1986, Kim 1995]
- 4.5 (cellulose); Athelia rolfsii [Sadana 1988]
- 4.5 (isozyme II); Talaromyces pinophilus [Wood 1988]
- 4.5-5.5; Fusarium oxysporum [Mishra 1983]
- 4.7 (pH-optimum for domain construct CBM3-GH5); Caldicellulosiruptor saccharolyticus [Park 2011]
- 4.8; Trichoderma viride, Aspergillus nidulans [Berghem 1975, Gavlighi 2013]
- 4.8 (assay at); Phanerodontia chrysosporium, Trichoderma reesei, Humicola insolens [Heinzelman 2009a]
- 4.8-6.2; Aspergillus nidulans [Gavlighi 2013]
- 5; Irpex lacteus, Trichoderma reesei, Talaromyces purpureogenus, Fomitopsis pinicola, Streptomyces coelicolor, Thermochaetoides thermophila, Talaromyces pinophilus, Thermoascus aurantiacus [Kanda 1988, Wohlfahrt 2003, Toda 2005, Toda 2008, Lee 2011, Shin 2010, Lee 2018, Han 2018b, Nakabayashi 2019, Xin 2015]
- 5 (assay at); Phanerodontia chrysosporium, Trichoderma reesei, Thermothielavioides terrestris [Howard 2005a, Howard 2005b, Kipper 2005, Gao 2010, Woon 2016b, Momeni 2015]
- 5 (p-nitrophenyl-lactoside); Thermothelomyces heterothallicus [Fracheboud 1989]
- 5 (pH optimum using Avicel or cellotetraose as substrates); Streptomyces coelicolor [Lee 2018]
- 5 (recombinant protein); Trichoderma reesei [Fang 2015]
- 5 (substrate: 4-nitrophenyl beta-D-lactoside); Thermothelomyces thermophilus [Fracheboud 1989]
- 5-6; Thermoclostridium stercorarium [Bronnenmeier 1991]
- 5.5; Aspergillus niger, Thermothelomyces thermophilus, Trichoderma reesei, Trichoderma longibrachiatum [Singh 1990, de Cassia Pereira 2015, Tegl 2016]
- 5.5 (assay at); Thermobifida fusca [Vuong 2009a, Vuong 2009b]
- 5.5 (pH-optimum for domain GH5); Caldicellulosiruptor saccharolyticus [Park 2011]
- 5.5-6; Trichoderma reesei [Boonvitthya 2013]
- 5.8; Thermochaetoides thermophila [Ganju 1989]
- 6; Teredinibacter turnerae, Neocallimastix patriciarum, Orpinomyces sp. [Ekborg 2007, Wang 2013, Chen 2014]
- 6 (assay at); Acetivibrio thermocellus [Kataeva 2004]
- 6 (pH optimum using cellopentaose as substrate); Streptomyces coelicolor [Lee 2018]
- 6.2; Fibrobacter succinogenes [Huang 1988a]
- 6.5; Acetivibrio thermocellus [Singh 1993]
- 6.8; Ruminococcus albus [Ohmiya 1982]
- 6.8-7.8; Thermotoga sp. [Ruttersmith 1991]
- 9.5 (presence of 2 M NaCl); Halorhabdus utahensis [Zhang 2011]

pH range:
- 4-10 (more than 50% activity between pH 4.0 and 10.0); Thermochaetoides thermophila [Han 2018b]
- 4-10 (the enzyme shows 50% residual activity pH range of 4.0-10.0); Thermotoga petrophila [Haq 2018]
- 4-6; Aspergillus niger [Singh 1990]
- 4-7 (82% and 79% of the maximum activity at pH 4.0 and and pH 6.0); Talaromyces purpureogenus [Lee 2011]
- 4.5 (presence of 2 M NaCl, inactive); Halorhabdus utahensis [Zhang 2011]
- 4.5-5.5 (90% and 93% of the maximum activity appearing at pH 4.5 and 5.5); Fomitopsis pinicola [Shin 2010]
- 4.5-9; Pyricularia oryzae [Takahashi 2010]
- 5-7 (more than 50% activity between pH 5.0 and 7.0); Streptomyces coelicolor [Lee 2018]
- 5-7 (more than 50% enzyme activity toward Avicel at pH 5.0-7.0); Streptomyces coelicolor [Lee 2018]
- 5-7 (optimum at pH 5, drop of activity between pH 6 and pH 7 to about 30% of the maximal activity); Trichoderma reesei [Wohlfahrt 2003]
- 5-7.5 (more than 50% activity between pH 5.0 and 7.5); Neocallimastix patriciarum [Wang 2013]
- 5-7.5 (pH 5: 50% of maximal activity, pH 7.5: 25% of maximal activity at); Fibrobacter succinogenes [Huang 1987]
- 5.1-9 (50% of maximal activity); Thermotoga sp. [Ruttersmith 1991]
- 5.9-6.2; Fibrobacter succinogenes [Huang 1987]
- 7.5-11.5 (presence of 2 M NaCl); Halorhabdus utahensis [Zhang 2011]

Temperature optimum:
- the tolerances to heat, alkali and ionic liquids are salt-dependent. At 37°C, the optimal salt concentration is 0.25 M NaCl, at 80°C, the optimal salt concentration is 5 M NaCl; Halorhabdus utahensis [Zhang 2011]
- 105 °C; Thermotoga sp. [Ruttersmith 1991]
- 25 °C (assay at); Trichoderma reesei [Kipper 2005]
- 35 °C; Penicillium chrysogenum [Hou 2007]
- 37 °C; Ruminococcus albus [Ohmiya 1982]
- 37 °C (assay at); Trichoderma reesei [Momeni 2015]
- 37 °C (avicel); Athelia rolfsii [Sadana 1988]
- 39-45 °C; Ruminococcus flavefaciens [Gardner 1987]
- 40 °C; Niallia circulans [Kim 1995]
- 40 °C (assay at); Trichoderma reesei [Witte 1990]
- 42 °C; Teredinibacter turnerae [Ekborg 2007]
- 44 °C (assay at); Trichoderma reesei [Wohlfahrt 2003]
- 45 °C (17-residue N-terminal truncation mutant); Orpinomyces sp. [Chen 2014]
- 45-50 °C; Fibrobacter succinogenes [Huang 1987, Huang 1988b]
- 46 °C; Aspergillus nidulans [Gavlighi 2013]
- 50 °C; Cellulomonas uda, Trichoderma harzianum, Aspergillus niger, Irpex lacteus, Fomitopsis pinicola, Neocallimastix patriciarum, Streptomyces coelicolor, Thermoascus aurantiacus [Nakamura 1988, Sidhu 1986, Singh 1990, Toda 2005, Toda 2008, Shin 2010, Wang 2013, Lee 2018, Xin 2015]
- 50 °C (assay at); Phanerodontia chrysosporium, Thermobifida fusca, Trichoderma reesei, Humicola insolens, Thermothielavioides terrestris [Howard 2005a, Howard 2005b, Vuong 2009a, Gao 2010, Vuong 2009b, Heinzelman 2009a, Woon 2016b]
- 50 °C (cellulose); Athelia rolfsii [Sadana 1988]
- 50 °C (recombinant protein); Trichoderma reesei [Fang 2015]
- 52 °C; Aspergillus nidulans [Gavlighi 2013]
- 55 °C; Fusarium oxysporum [Mishra 1983]
- 55 °C (isozyme I); Talaromyces purpureogenus [Kamagata 1986]
- 55 °C (optimum activity around 55°C, followed by a sharp decline at temperatures above 60°C); Trichoderma reesei [Boonvitthya 2013]
- 55-70 °C (thermophilic fungi); Trichoderma viride [Berghem 1975]
- 60 °C; Penicillium sp., Talaromyces funiculosus, Acetivibrio thermocellus, Trichoderma virens, Trichoderma reesei, Trichoderma longibrachiatum [Funaguma 1986, Wood 1980, Singh 1993, Bhat 2001, Wahab 2019, Tegl 2016]
- 60 °C (activity decreases rapidly at temperatures over 60°C); Talaromyces purpureogenus [Lee 2011]
- 60 °C (isozyme II); Talaromyces purpureogenus [Kamagata 1986]
- 65 °C; Talaromyces pinophilus [Nakabayashi 2019]
- 65 °C (assay at); Acetivibrio thermocellus [Kataeva 2004]
- 68 °C; Rasamsonia emersonii [Tuohy 2002]
- 70 °C; Thermoclostridium stercorarium, Thermothelomyces thermophilus, Thermochaetoides thermophila [Bronnenmeier 1991, de Cassia Pereira 2015, Han 2018b]
- 75 °C; Thermochaetoides thermophila [Ganju 1989]
- 80 °C (temperature optimum for domain construct CBM3-GH5); Caldicellulosiruptor saccharolyticus [Park 2011]
- 80-90 °C (temperature optimum for domain GH5); Caldicellulosiruptor saccharolyticus [Park 2011]
- 85 °C; Caldicellulosiruptor saccharolyticus [Saul 1990]

References:
[Fracheboud 1989] Fracheboud, D.; Canevascini, G. Isolation, purification, and properties of the exocellulase from Sporotrichum (Chrysosporium) thermophile (1989), Enzyme Microb. Technol., 11, 220-229.
[Nakamura 1988] Nakamura, K.; Kitamura, K. Cellulases of Cellulomonas uda (1988), Methods Enzymol., 160, 211-216.
[Kanda 1988] Kanda, T.; Nisizawa, K. Exocellulase of Irpex lacteus (Polyporus tulipiferae) (1988), Methods Enzymol., 160, 403-408.
[Sadana 1988] Sadana, J.C.; Patil, R.V. 1,4-beta-D-Glucan cellobiohydrolase from Sclerotium rolfsii (1988), Methods Enzymol., 160, 307-314.
[Huang 1988a] Huang, L.; Forsberg, C.W.; Thomas, D.Y. Purification and characterization of a chloride-stimulated cellobiosidase from Bacteroides succinogenes S85 (1988), J. Bacteriol., 170, 2923-2932.
[Riske 1986] Riske, F.J.; Eveleigh, D.E.; Macmillan, J.D. Purification of cellobiohydrolase I from Trichoderma reesei using monoclonal antibodies in an immunomatrix (1986), J. Ind. Microbiol., 1, 259-264.
[Sidhu 1986] Sidhu, M.S.; Kalra, M.K.; Sandhu, D.K. Purification and characterization of cellulolytic enzymes from Trichoderma harzianum (1986), Folia Microbiol. (Praha), 31, 293-302.
[Kamagata 1986] Kamagata, Y.; Sasaki, H.; Takao, S. Purification and some properties of two cellobiohydrolases from Penicillium purpurogenum (1986), J. Ferment. Technol., 64, 211-217.
[Funaguma 1986] Funaguma, T.; Tsuji, H.; Hara, A. Purification and some properties of cellulose 1,4-beta-cellobiosidase from a strain of Penicillium sp. (1986), J. Ferment. Technol., 64, 77-80.
[Bhikhabhai 1984] Bhikhabhai, R.; Johansson, G.; Pettersson, G. Isolation of cellulolytic enzymes from Trichoderma reesei QM 9414 (1984), J. Appl. Biochem., 6, 336-345.
[Odegaard 1984] Odegaard, B.H.; Anderson, P.C.; Lovrien, R.E. Resolution of the multienzyme cellulase complex of Trichoderma reesei QM9414 (1984), J. Appl. Biochem., 6, 156-183.
[Gilkes 1984] Gilkes, N.R.; Langsford, M.L.; Kilburn, D.G.; Miller, R.C.; Warren, R.A.J. Mode of action and substrate specificities of cellulases from cloned bacterial genes (1984), J. Biol. Chem., 259, 10455-10459.
[Mishra 1983] Mishra, C.; Vaidya, M.; Rao, M.; Deshpande, V. Purification and properties of two exocellobiohydrolases from a cellulolytic culture of Fusarium lini (1983), Enzyme Microb. Technol., 5, 430-434.
[Wood 1988] Wood, T.M. Cellobiohydrolases of Penicillium pinophilum (1988), Methods Enzymol., 160, 398-403.
[Ohmiya 1982] Ohmiya, K.; Shimizu, M.; Taya, M.; Shimizu, S. Purification and properties of cellobiosidase from Ruminococcus albus (1982), J. Bacteriol., 150, 407-409.
[Wood 1980] Wood, T.M.; McCrae, S.I.; MacFarlane, C.C. The isolation, purification and properties of the cellobiohydrolase component of Penicillium funiculosum cellulase (1980), Biochem. J., 189, 51-56.
[Berghem 1975] Berghem, L.E.R.; Pettersson, L.G.; Axioe-Fredriksson, U.B. The mechanism of enzymatic cellulose degradation (1975), Eur. J. Biochem., 53, 55-62.
[Berghem 1973] Berghem, L.E.R.; Pettersson, L.G. The mechanism of enzymatic cellulose degradation. Purification of a cellulolytic enzyme from Trichoderma viride active on highly ordered cellulose (1973), Eur. J. Biochem., 37, 21-30.
[Gardner 1987] Gardner, R.M.; Doerner, K.C.; White, B.A. Purification and characterization of an exo-beta-1,4-glucanase from Ruminococcus flavefaciens FD-1 (1987), J. Bacteriol., 169, 4581-4588.
[Huang 1987] Huang, L.; Forsberg, C.W. Isolation of cellodextrinase from Bacteroides succinogenes (1987), Appl. Environ. Microbiol., 53, 1034-1041.
[Huang 1988b] Huang, L.; Forsberg, C.W. Purification and comparison of the periplasmic and extracellular forms of the cellodextrinase from Bacteroides succinogenes (1988), Appl. Environ. Microbiol., 54, 1488-1493.
[Witte 1990] Witte, K.; Heitz, H.J.; Wartenberg, A. Isolation and purification of isoenzymes of cellobiolhydrolase I and II of Trichoderma reesei using LPLC methods (1990), Acta Biotechnol., 10, 41-48.
[Singh 1993] Singh, R.N.; Akimenko, V.K. Isolation of a cellobiohydrolase of Clostridium thermocellum capable of degrading natural crystalline substrates (1993), Biochem. Biophys. Res. Commun., 192, 1123-1130.
[Bronnenmeier 1991] Bronnenmeier, K.; Rucknagel, K.P.; Staudenbauer, W.L. Purification and properties of a novel type of exo-1,4-beta-glucanase (avicelase II) from the cellulolytic thermophile Clostridium stercorarium (1991), Eur. J. Biochem., 200, 379-385.
[Kim 1995] Kim, C.H.; Kim, D.S. Purification and specificity of a specific endo-beta-1,4-D-glucanase (avicelase II) resemling exo-cellobiohydrolase from Bacillus circulans (1995), Enzyme Microb. Technol., 17, 248-254.
[Singh 1990] Singh, A.; Agrawal, A.K.; Abidi, A.B.; Darmwal, N.S. Properties of exoglucanase from Aspergillus niger (1990), J. Gen. Appl. Microbiol., 36, 245-253.
[Ruttersmith 1991] Ruttersmith, L.D.; Daniel, R.M. Thermostable cellobiohydrolase from the thermophilic eubacterium Thermotoga sp. strain FjSS3-B.1. Purification and properties (1991), Biochem. J., 277, 887-890.
[Bhat 2001] Bhat, S.; Owen, E.; Bhat, M.K. Isolation and characterisation of a major cellobiohydrolase (S8) and a major endoglucanase (S11) subunit from the cellulosome of Clostridium thermocellum (2001), Anaerobe, 7, 171-179.
[Wohlfahrt 2003] Wohlfahrt, G.; Pellikka, T.; Boer, H.; Teeri, T.T.; Koivula, A. Probing pH-dependent functional elements in proteins: modification of carboxylic acid pairs in Trichoderma reesei cellobiohydrolase Cel6A (2003), Biochemistry, 42, 10095-10103.
[Howard 2005a] Howard, R.L. Cloning and expression of Phanerochaete chrysosporium cellobiohydrolase (cbhl.2) (2005), Afr. J. Biotechnol., 4, 1180-1184.
[Howard 2005b] Howard, R.L. Refolding and characterization of a heterologous expressed Phanerochaete chrysosporium cellobiohydrolase (CBHl.2) (2005), Afr. J. Biotechnol., 4, 1185-1188.
[Kipper 2005] Kipper, K.; Vaeljamaee, P.; Johansson, G. Processive action of cellobiohydrolase Cel7A from Trichoderma reesei is revealed as burst kinetics on fluorescent polymeric model substrates (2005), Biochem. J., 385, 527-535.
[Kataeva 2005] Kataeva, I.A.; Brewer, J.M.; Uversky, V.N.; Ljungdahl, L.G. Domain coupling in a multimodular cellobiohydrolase CbhA from Clostridium thermocellum (2005), FEBS Lett., 579, 4367-4373.
[Toda 2005] Toda, H.; Takada, S.; Amano, Y.; Kanda, T.; Okazaki, M.; Shimosaka, M. Expression of a cellobiohydrolase cDNA from the white rot fungus Irpex lacteus in Aspergillus oryzae (2005), J. Appl. Glycosci., 52, 23-26.
[Kataeva 2004] Kataeva, I.A.; Uversky, V.N.; Brewer, J.M.; Schubot, F.; Rose, J.P.; Wang, B.C.; Ljungdahl, L.G. Interactions between immunoglobulin-like and catalytic modules in Clostridium thermocellum cellulosomal cellobiohydrolase CbhA (2004), Protein Eng. Des. Sel., 17, 759-769.
[Taylor 2006] Taylor, L.E.; Henrissat, B.; Coutinho, P.M.; Ekborg, N.A.; Hutcheson, S.W.; Weiner, R.M. Complete cellulase system in the marine bacterium Saccharophagus degradans strain 2-40T (2006), J. Bacteriol., 188, 3849-3861.
[Hou 2007] Hou, Y.; Wang, T.; Long, H.; Zhu, H. Cloning, sequencing and expression analysis of the first cellulase gene encoding cellobiohydrolase 1 from a cold-adaptive Penicillium chrysogenum FS010 (2007), Acta Biochim. Biophys. Sin., 39, 101-107.
[Ekborg 2007] Ekborg, N.A.; Morrill, W.; Burgoyne, A.M.; Li, L.; Distel, D.L. CelAB, a multifunctional cellulase encoded by Teredinibacter turnerae T7902T, a culturable symbiont isolated from the wood-boring marine bivalve Lyrodus pedicellatus (2007), Appl. Environ. Microbiol., 73, 7785-7788.
[Gusakov 2007] Gusakov, A.V.; Salanovich, T.N.; Antonov, A.I.; Ustinov, B.B.; Okunev, O.N.; Burlingame, R.; Emalfarb, M.; Baez, M.; Sinitsyn, A.P. Design of highly efficient cellulase mixtures for enzymatic hydrolysis of cellulose (2007), Biotechnol. Bioeng., 97, 1028-1038.
[Kurakata 2009] Kurakata, Y.; Tonozuka, T.; Liu, Y.; Kaneko, S.; Nishikawa, A.; Fukuda, K.; Yoshida, M. Heterologous expression, crystallization and preliminary X-ray characterization of CcCel6C, a glycoside hydrolase family 6 enzyme from the basidiomycete Coprinopsis cinerea (2009), Acta Crystallogr. Sect. F, 65, 140-143.
[Toda 2008] Toda, H.; Nagahata, N.; Amano, Y.; Nozaki, K.; Kanda, T.; Okazaki, M.; Shimosaka, M. Gene cloning of cellobiohydrolase II from the white rot fungus Irpex lacteus MC-2 and its expression in Pichia pastoris (2008), Biosci. Biotechnol. Biochem., 72, 3142-3147.
[Vuong 2009a] Vuong, T.V.; Wilson, D.B. Processivity, synergism, and substrate specificity of Thermobifida fusca Cel6B (2009), Appl. Environ. Microbiol., 75, 6655-6661.
[Gao 2010] Gao, D.; Chundawat, S.P.; Krishnan, C.; Balan, V.; Dale, B.E. Mixture optimization of six core glycosyl hydrolases for maximizing saccharification of ammonia fiber expansion (AFEX) pretreated corn stover (2010), Biores. Technol., 101, 2770-2781.
[Vuong 2009b] Vuong, T.V.; Wilson, D.B. The absence of an identifiable single catalytic base residue in Thermobifida fusca exocellulase Cel6B (2009), FEBS J., 276, 3837-3845.
[Heinzelman 2009a] Heinzelman, P.; Snow, C.D.; Smith, M.A.; Yu, X.; Kannan, A.; Boulware, K.; Villalobos, A.; Govindarajan, S.; Minshull, J.; Arnold, F.H. SCHEMA recombination of a fungal cellulase uncovers a single mutation that contributes markedly to stability (2009), J. Biol. Chem., 284, 26229-26233.
[Lee 2011] Lee, K.M.; Joo, A.R.; Jeya, M.; Lee, K.M.; Moon, H.J.; Lee, J.K. Production and characterization of cellobiohydrolase from a novel strain of Penicillium purpurogenum KJS506 (2011), Appl. Biochem. Biotechnol., 163, 25-39.
[Takahashi 2010] Takahashi, M.; Takahashi, H.; Nakano, Y.; Konishi, T.; Terauchi, R.; Takeda, T. Characterization of a cellobiohydrolase (MoCel6A) produced by Magnaporthe oryzae (2010), Appl. Environ. Microbiol., 76, 6583-6590.
[Park 2011] Park, J.I.; Kent, M.S.; Datta, S.; Holmes, B.M.; Huang, Z.; Simmons, B.A.; Sale, K.L.; Sapra, R. Enzymatic hydrolysis of cellulose by the cellobiohydrolase domain of CelB from the hyperthermophilic bacterium Caldicellulosiruptor saccharolyticus (2011), Biores. Technol., 102, 5988-5994.
[Shin 2010] Shin, K.; Kim, Y.H.; Jeya, M.; Lee, J.K.; Kim, Y.S. Purification and characterization of a thermostable cellobiohydrolase from Fomitopsis pinicola (2010), J. Microbiol. Biotechnol., 20, 1681-1688.
[Boonvitthya 2013] Boonvitthya, N.; Bozonnet, S.; Burapatana, V.; ODonohue, M.J.; Chulalaksananukul, W. Comparison of the heterologous expression of Trichoderma reesei endoglucanase II and cellobiohydrolase II in the yeasts Pichia pastoris and Yarrowia lipolytica (2013), Mol. Biotechnol., 54, 158-169.
[Wang 2013] Wang, H.C.; Chen, Y.C.; Huang, C.T.; Hseu, R.S. Cloning and characterization of a thermostable and pH-stable cellobiohydrolase from Neocallimastix patriciarum J11 (2013), Protein Expr. Purif., 90, 153-159.
[Saul 1990] Saul, D.J.; Williams, L.C.; Grayling, R.A.; Chamley, L.W.; Love, D.R.; Bergquist, P.L. celB, a gene coding for a bifunctional cellulase from the extreme thermophile "Caldocellum saccharolyticum" (1990), Appl. Environ. Microbiol., 56, 3117-3124.
[Fang 2015] Fang, H.; Xia, L. Heterologous expression and production of Trichoderma reesei cellobiohydrolase II in Pichia pastoris and the application in the enzymatic hydrolysis of corn stover and rice straw (2015), Biomass Bioenergy, 78, 99-109.
[Chen 2014] Chen, Y.C.; Chen, W.T.; Liu, J.C.; Tsai, L.C.; Cheng, H.L. A highly active beta-glucanase from a new strain of rumen fungus Orpinomyces sp. Y102 exhibits cellobiohydrolase and cellotriohydrolase activities (2014), Biores. Technol., 170, 513-521.
[Woon 2016a] Woon, J.; Mackeen, M.M.; Sudin, A.; Mahadi, N.; Illias, R.; Murad, A.; Bakar, F. Production of an oligosaccharide-specific cellobiohydrolase from the thermophilic fungus Thielavia terrestris (2016), Biotechnol. Lett., 38, 825-832.
[Zhang 2011] Zhang, T.; Datta, S.; Eichler, J.; Ivanova, N.; Axen, S.D.; Kerfeld, C.A.; Chen, F.; Kyrpides, N.; Hugenholtz, P.; Cheng,J.-F.; Sale, K.L.; Simmons, B.; Rubin, E. Identification of a haloalkaliphilic and thermostable cellulase with improved ionic liquid tolerance (2011), Green Chem., 13, 2083.
[Ganju 1989] Ganju, R.K.; Murthy, S.K.; Vithayathil, P.J. Purification and characterization of two cellobiohydrolases from Chaetomium thermophile var. coprophile (1989), Biochim. Biophys. Acta, 993, 266-274 .
[de Cassia Pereira 2015] de Cassia Pereira, J.; Paganini Marques, N.; Rodrigues, A.; Brito de Oliveira, T.; Boscolo, M.; da Silva, R.; Gomes, E.; Bocchini Martins, D.A. Thermophilic fungi as new sources for production of cellulases and xylanases with potential use in sugarcane bagasse saccharification (2015), J. Appl. Microbiol., 118, 928-939 .
[Lee 2018] Lee, C.R.; Chi, W.J.; Lim, J.H.; Dhakshnamoorthy, V.; Hong, S.K. Expression and characterization of the processive exo-beta-1,4-cellobiohydrolase SCO6546 from Streptomyces coelicolor A(3) (2018), J. Basic Microbiol., 58, 310-321 .
[Hayashida 1988] Hayashida, S.; Mo, K.; Hosoda, A. Production and characteristics of avicel-digesting and non-avicel-digesting cellobiohydrolases from Aspergillus ficum (1988), Appl. Environ. Microbiol., 54, 1523-1529 .
[Tuohy 2002] Tuohy, M.G.; Walsh, D.J.; Murray, P.G.; Claeyssens, M.; Cuffe, M.M.; Savage, A.V.; Coughlan, M.P. Kinetic parameters and mode of action of the cellobiohydrolases produced by Talaromyces emersonii (2002), Biochim. Biophys. Acta, 1596, 366-380 .
[Gavlighi 2013] Gavlighi, H.A.; Meyer, A.S.; Mikkelsen, J.D. Enhanced enzymatic cellulose degradation by cellobiohydrolases via product removal (2013), Biotechnol. Lett., 35, 205-212 .
[Han 2018b] Han, C.; Li, W.; Hua, C.; Sun, F.; Bi, P.; Wang, Q. Enhancement of catalytic activity and thermostability of a thermostable cellobiohydrolase from Chaetomium thermophilum by site-directed mutagenesis (2018), Int. J. Biol. Macromol., 116, 691-697 .
[Tayi 2018] Tayi, L.; Kumar, S.; Nathawat, R.; Haque, A.S.; Maku, R.V.; Patel, H.K.; Sankaranarayanan, R.; Sonti, R.V. A mutation in an exoglucanase of Xanthomonas oryzae pv. oryzae, which confers an endo mode of activity, affects bacterial virulence, but not the induction of immune responses, in rice (2018), Mol. Plant Pathol., 19, 1364-1376 .
[Nakabayashi 2019] Nakabayashi, M.; Kamachi, S.; Malle, D.; Yanamoto, T.; Kishishita, S.; Fujii, T.; Inoue, H.; Ishikawa, K. Construction of thermostable cellobiohydrolase I from the fungus Talaromyces cellulolyticus by protein engineering (2019), Protein Eng. Des. Sel., 32, 33-40 .
[Wahab 2019] Wahab, A.F.F.A.; Abdul Karim, N.A.; Ling, J.G.; Hasan, N.S.; Yong, H.Y.; Bharudin, I.; Kamaruddin, S.; Abu Bakar, F.D.; Murad, A.M.A. Functional characterisation of cellobiohydrolase I (Cbh1) from Trichoderma virens UKM1 expressed in Aspergillus niger (2019), Protein Expr. Purif., 154, 52-61 .
[Haq 2018] Haq, I.U.; Tahir, S.F.; Aftab, M.N.; Akram, F.; Asad-Ur-Rehman, F.; Nawaz, A.; Mukhtar, H. Purification and characterization of a thermostable cellobiohydrolase from Thermotoga petrophila (2018), Protein Pept. Lett., 25, 1003-1014 .
[Tegl 2016] Tegl, G.; Oehlknecht, C.; Vielnascher, R.; Rollett, A.; Hofinger-Horvath, A.; Kosma, P.; Guebitz, G. Cellobiohydrolases produce different oligosaccharides from chitosan (2016), Biomacromolecules, 17, 2284-2292 .
[Woon 2016b] Woon, J.; Mackeen, M.; Sudin, A.; Mahadi, N.; Illias, R.; Murad, A.; Bakar, F. Production of an oligosaccharide-specific cellobiohydrolase from the thermophilic fungus Thielavia terrestris (2016), Biotechnol. Lett., 38, 825-832 .
[Xin 2015] Xin, D.; Ge, X.; Sun, Z.; Viikari, L.; Zhang, J. Competitive inhibition of cellobiohydrolase I by manno-oligosaccharides (2015), Enzyme Microb. Technol., 68, 62-68 .
[Momeni 2015] Momeni, M.; Ubhayasekera, W.; Sandgren, M.; Stahlberg, J.; Hansson, H. Structural insights into the inhibition of cellobiohydrolase Cel7A by xylo-oligosaccharides (2015), FEBS J., 282, 2167-2177 .